alpha-latrotoxin
Mus musculus, Comparative Toxicogenomics Database, MeSH C020763

Interactions in context:
- Calcium affects the reaction [alpha-latrotoxin binds to NRXN1 protein] (PMID 9430716)
- NRXN1 protein results in increased susceptibility to alpha-latrotoxin (PMID 9430716)
